C-type lectin domain family 4 member C (gene CLEC4C, UniProt Q8WTT0, HMDBP07589, locus 12p13.2-p12.3); also called BDCA-2, Blood dendritic cell antigen 2, C-type lectin superfamily member 7, CD303 antigen, Dendritic lectin

Organism: Homo sapiens
Location: Membrane; Single-pass type II membrane protein (Probable)
General function: Involved in sugar binding
Specific function: Involved in antigen-capturing. Target ligand into antigen processing and peptide-loading compartments for presentation to T-cells. May mediate potent inhibition of induction of IFN-alpha/beta expression in plasmacytoid dendritic cells. May act as a signaling receptor that activates protein- tyrosine kinases and mobilizes intracellular calcium. Does not seem to bind mannose
Domains: Lectin_C (PF00059)

Associated metabolites
Calcium

Gene Ontology
Function: binding; carbohydrate binding; sugar binding

References
PMID 15489334, PMID 12975309, PMID 11536172, PMID 11748283, PMID 11031109